Reaction: 2-dehydro-3-deoxy-D-galactonate (MNXM1368524) + ATP (MNXM3) = H(+) (MNXM1) + ADP (MNXM40333) + 2-dehydro-3-deoxy-6-phospho-D-galactonate (MNXM90136)
Mass and charge balanced.
Compounds:
- 2-dehydro-3-deoxy-D-galactonate (MNXM1368524; chebi:57989), C6H9O6, charge -1, SMILES O=C([O-])C(=O)C[C@@H](O)[C@H](O)CO
- ATP (MNXM3; chebi:30616), C10H12N5O13P3, charge -4, SMILES NC1=NC=NC2=C1N=CN2[C@@H]1O[C@H](COP(=O)([O-])OP(=O)([O-])OP(=O)([O-])[O-])[C@@H](O)[C@H]1O
- H(+) (MNXM1; mnx:PROTON), H, charge 1, SMILES [H+]
- ADP (MNXM40333; chebi:456216), C10H12N5O10P2, charge -3, SMILES NC1=NC=NC2=C1N=CN2[C@@H]1O[C@H](COP(=O)([O-])OP(=O)([O-])[O-])[C@@H](O)[C@H]1O
- 2-dehydro-3-deoxy-6-phospho-D-galactonate (MNXM90136; chebi:58298), C6H8O9P, charge -3, SMILES O=C([O-])C(=O)C[C@@H](O)[C@H](O)COP(=O)([O-])[O-]

The same reaction in each source database:
- BiGG: 2-Dehydro-3-deoxy-D-galactonate 6-phosphate + ADP C10H12N5O10P2 + H+ = 2-Dehydro-3-deoxy-D-galactonate + ATP C10H12N5O13P3
- KEGG: ATP + 2-Dehydro-3-deoxy-D-galactonate <=> ADP + 2-Dehydro-3-deoxy-6-phospho-D-galactonate
- MetaCyc: 2-dehydro-3-deoxy-D-galactonate + ATP => H+ + 2-dehydro-3-deoxy-D-galactonate 6-phosphate + ADP
- Rhea: 2-dehydro-3-deoxy-D-galactonate + ATP = 2-dehydro-3-deoxy-6-phospho-D-galactonate + ADP + H(+)
- ModelSEED: ATP + 2-Dehydro-3-deoxy-D-galactonate = ADP + H+ + 2-Dehydro-3-deoxy-D-galactonate 6-phosphate

Names: 2-dehydro-3-deoxygalactonokinase; ATP:2-dehydro-3-deoxy-D-galactonate 6-phosphotransferase; ATP:2-dehydro-3-deoxy-galactonokinase; 2-keto-3-deoxygalactonate kinase (phosphorylating); 2-keto-3-deoxygalactonokinase; 2-oxo-3-deoxygalactonate kinase; R03387; 2-dehydro-3-deoxyglucono/galactono-kinase
EC numbers: 2.7.1.178 (2-dehydro-3-deoxyglucono/galactono-kinase); 2.7.1.58 (2-dehydro-3-deoxygalactonokinase)
Source identifiers: BiGG DDGALK, KEGG R03387, MetaCyc DEHYDDEOXGALACTKIN-RXN, Rhea 16525, ModelSEED rxn02429
MetaNetX MNXR97213
